# dTDP-3-amino-3,4,6-trideoxy-D-glucose
KEGG compound C11910
Also called: dTDP-3-amino-3,4,6-trideoxy-alpha-D-glucose; dTDP-3-amino-3,4,6-trideoxy-alpha-D-glucopyranose; dTDP-3-amino-3,4,6-trideoxyglucose

## Properties
- Formula: C16H27N3O13P2
- Exact mass: 531.1019
- Mol weight: 531.35

## Reactions
- dTDP-3-oxo-4,6-dideoxy-D-glucose + L-Glutamate <=> dTDP-3-amino-3,4,6-trideoxy-D-glucose + 2-Oxoglutarate (R06426, EC 2.6.1.106)
- dTDP-3-amino-3,4,6-trideoxy-D-glucose + 2 S-Adenosyl-L-methionine <=> dTDP-D-desosamine + 2 S-Adenosyl-L-homocysteine (R06427, EC 2.1.1.234)

## Pathways
- Polyketide sugar unit biosynthesis (map00523)
- Metabolic pathways (map01100)
- Biosynthesis of secondary metabolites (map01110)
- Biosynthesis of nucleotide sugars (map01250)

## Modules
- dTDP-D-desosamine biosynthesis (M00797)

## Cross-references
- PubChem: 14072
- ChEBI: 10502
- J-GLOBAL: J1.336.794I
